Pathway: chorismate biosynthesis
Organism: Vibrio campbellii (strain ATCC BAA-1116)

Class: Metabolic intermediate biosynthesis

Sub-pathway: chorismate from D-erythrose 4-phosphate and phosphoenolpyruvate
Step 2 of 7: 3-dehydroquinate synthase, gene aroB (VIBHAR_00027), UniProt A7MSY2, EC 4.2.3.4
  7-phospho-2-dehydro-3-deoxy-D-arabino-heptonate = 3-dehydroquinate + phosphate [RHEA:21968]
  Cofactors: Co(2+), Zn(2+), NAD(+)
  Location: Cytoplasm
  Evidence for the pathway: by sequence model
Step 4 of 7: Shikimate dehydrogenase (NADP(+)), gene aroE (VIBHAR_00382), UniProt A7N127, EC 1.1.1.25
  shikimate + NADP(+) = 3-dehydroshikimate + NADPH + H(+) [RHEA:17737]
  Function: Involved in the biosynthesis of the chorismate, which leads to the biosynthesis of aromatic amino acids. Catalyzes the reversible NADPH linked reduction of 3-dehydroshikimate (DHSA) to yield shikimate (SA).
  Evidence for the pathway: by sequence model
Step 5 of 7: Shikimate kinase, gene aroK (VIBHAR_00028), UniProt A7MSY3, EC 2.7.1.71
  shikimate + ATP = 3-phosphoshikimate + ADP + H(+) [RHEA:13121]
  Cofactors: Mg(2+)
  Location: Cytoplasm
  Evidence for the pathway: by sequence model
Step 6 of 7: 3-phosphoshikimate 1-carboxyvinyltransferase, gene aroA (VIBHAR_01572), UniProt A7N1K3, EC 2.5.1.19
  3-phosphoshikimate + phosphoenolpyruvate => 5-O-(1-carboxyvinyl)-3-phosphoshikimate + phosphate [RHEA:21256]
  Location: Cytoplasm
  Evidence for the pathway: by sequence model
Step 7 of 7: Chorismate synthase, gene aroC (VIBHAR_03114), UniProt A7MS71, EC 4.2.3.5
  5-O-(1-carboxyvinyl)-3-phosphoshikimate = chorismate + phosphate [RHEA:21020]
  Cofactors: FMNH2
  Function: Catalyzes the anti-1,4-elimination of the C-3 phosphate and the C-6 proR hydrogen from 5-enolpyruvylshikimate-3-phosphate (EPSP) to yield chorismate, which is the branch point compound that serves as the starting substrate for the three terminal pathways of aromatic amino acid biosynthesis. This reaction introduces a second double bond into the aromatic ring system.
  Evidence for the pathway: by sequence model
